D-glucuronate degradation I

Source: MetaCyc pathway diagram

Identifier: PWY-5525

Processes:
1. D-glucopyranuronate => aldehydo-D-glucuronate
2. H+ + aldehydo-D-glucuronate + NADPH => L-gulonate + NADP+
   catalysed by: aldo-keto reductase family 1, member A4 (aldehyde reductase) (needs or is activated by 2-deoxy-D-glucose)
3. NAD+ + L-gulonate <=> H+ + NADH + 3-keto-L-gulonate
   catalysed by: L-gulonate 3-dehydrogenase (inhibited by cibacron blue 3GA, p-chloromercuriphenylsulfonate, malonate)
4. H+ + 3-keto-L-gulonate => L-xylulose + CO2
   catalysed by: β-keto-L-gulonic acid decarboxylase (inhibited by Cu2+, diethyldithiocarbamate, p-chloromercuribenzoate, Cd2+, Fe2+)
5. H+ + NADPH + L-xylulose <=> NADP+ + xylitol
   catalysed by: L-xylulose reductase; LxrA (inhibited by NADP+, L-xylulose, NADPH); dicarbonyl reductase / L-xylulose reductase
